NDRG1: innate immunity interactions
Curated in InnateDB. Organism: Homo sapiens.

NDRG1 interacts with EGR1 (transcriptional regulation; EGR1 dna, NDRG1 dna). chromatin immunoprecipitation assay, epithelial cell, breast adenocarcinoma cell line, PMID 20348948
NDRG1 interacts with TBX2 (transcriptional regulation; NDRG1 dna). chromatin immunoprecipitation assay, epithelial cell, breast adenocarcinoma cell line, PMID 20348948
STAT5A interacts with NDRG1 (physical association; NDRG1 dna). chromatin immunoprecipitation array, CD4-positive, alpha-beta T cell, peripheral blood, PMID 24497979
SUZ12 interacts with NDRG1 (physical association). anti bait coimmunoprecipitation, epithelial cell, prostate gland, PMID 24457600; affinity chromatography technology, PMID 24457600